# medium-chain acyl-[acyl-carrier-protein] hydrolase
KEGG ortholog K01071
Symbol: MCH
EC: 3.1.2.21

Reactions catalysed:
Dodecanoyl-[acyl-carrier protein] + H2O <=> Acyl-carrier protein + Dodecanoic acid (R04014)
Octanoyl-[acp] + H2O <=> Acyl-carrier protein + Octanoic acid (R08157)
Decanoyl-[acp] + H2O <=> Acyl-carrier protein + Decanoic acid (R08158)
Long-chain acyl-[acyl-carrier protein] + H2O <=> Acyl-carrier protein + Long-chain fatty acid (R12329)

Pathways:
Fatty acid biosynthesis (map00061)
Metabolic pathways (map01100)

Functional classification:
KEGG Orthology (KO) > Brite Hierarchies > Protein families: metabolism > Lipid biosynthesis proteins
Enzymes > 3. Hydrolases > 3.1  Acting on ester bonds > 3.1.2  Thioester hydrolases > 3.1.2.21  dodecanoyl-[acyl-carrier-protein] hydrolase
Lipid biosynthesis proteins > Fatty acid synthase > Component type

Genes in model organisms:
Homo sapiens (human): OLAH
Mus musculus (house mouse): Olah
Rattus norvegicus (rat): Olah
Danio rerio (zebrafish): olah

Cross-references:
GO: 0047381

References:
Naggert J et al. Cloning and sequencing of the medium-chain S-acyl fatty acid synthetase thioester hydrolase cDNA from rat mammary gland. Biochem J 243:597-601 (1987) PMID:3632637
